HTATSF1 (HIV-1 Tat specific factor 1)
Signalling relations curated in SPIKE. Organism: Homo sapiens.

Upstream: ATM regulates (effect not stated) HTATSF1 by phosphorylation [Matsuoka 2007, PMID 17525332]
Interacts with: ZNF512B (Y2H) [PMID 15231748]; GTF2F2 (IP) [PMID 16189514]; SNRPB (Y2H) [PMID 17145710, 17353931]; SNRPN (Y2H) [PMID 17145710]; FEZ1 (IP) [PMID 16169070]; SF3A2 [PMID 17332742]; WBP4 [PMID 16055720]